# 5-HETE
Organism: Mus musculus

Receptors in cell-cell communication lists:
1. Trpv1 (Transient receptor potential cation channel subfamily V member 1): listed by MEBOCOST; metabolite receptor; channel